PSMB3: pathway-derived functional interactions
Reactome functional interaction network. Organism: Homo sapiens.

PSMB3 acts on [catalysis] AMER1, ANAPC1, ANAPC10, ANAPC11, ANAPC15, ANAPC16, ANAPC2, ANAPC4, ANAPC5, ANAPC7, APC, APOBEC3G, AURKA, AURKB, AXIN1, AXIN2, BIRC2, BIRC3, BTRC, BUB1B, BUB3, CCDC22, CCND1, CCNE1, CCNE2, CD4, CD40, CD40LG, CDC16, CDC20, CDC23, CDC25A, CDC26, CDC27, CDC6, CDK1, CDK2, CDKN1A, CDKN1B, CFTR, CKS1B, COMMD1, COP1, CRY1, CRY2, CSNK1A1, CTNNB1, CUL1, CUL2, CUL3, CUL5, DVL1, DVL2, DVL3, EGLN1, EGLN3, ELOB, ELOC, EPAS1, FBXL7, FBXO5, FZR1, GLI1, GLI2, GLI3, GMNN, GSK3B, GTSE1, HECW1, HIF1A, HIF3A, HIVEP3, HNRNPD, ITCH, KLHL12, LIMD1, LTA, LTB, LTBR, MAD2L1, MAP3K14, MAPK6, NF1, NFE2L2, NFKB1, NFKB2, NFKBIA, NFKBIB, NFKBIE, NOTCH4, NUMB, OAZ1, OAZ2, OAZ3, ODC1, ORC1, PAK2, PER1, PER2, PLK1, PRICKLE1, PTEN, PTTG1, RB1, RBX1, REL, RELA, RELB, RNF146, ROBO3, RPS27A, RUNX2, RUNX3, SHH, SKP1, SKP2, SMURF2, SPOP, SPRED1, SUFU, TNF, TNFRSF11A, TNFRSF12A, TNFRSF13C, TNFRSF1B, TNFSF11, TNFSF12, TNFSF13B, TNFSF14, TNKS, TNKS2, TP53, TP73, TRAF2, TRAF3, UBA52, UBB, UBC, UBE2C, UBE2D1, UBE2E1, UBE2S, UBXN7, VHL, WWP1, ZSWIM8.
PSMB3 is functionally linked, without direction, to [same complex, shared input] ADRM1, NEDD8, NUB1, POMP, PSMA1, PSMA2, PSMA3, PSMA4, PSMA5, PSMA6, PSMA7, PSMA8, PSMB1, PSMB10, PSMB11, PSMB2, PSMB4, PSMB5, PSMB6, PSMB7, PSMB8, PSMB9, PSMC1, PSMC2, PSMC3, PSMC4, PSMC5, PSMC6, PSMD1, PSMD11, PSMD12, PSMD13, PSMD14, PSMD2, PSMD3, PSMD6, PSMD7, PSMD8, PSME1, PSME2, PSME3, PSME4, PSMF1, PSMG1, PSMG2, RIPPLY2, SEM1, TBX6, UBD, UCHL5, USP14.
PSMB3 is functionally linked, without direction, to [shared input] PAAF1, PSMD10, PSMD4, PSMD5, PSMG3, PSMG4.